Pathway figure: As discussed so far in this section, the Au-induced rearrangement of propargyl acetates provides access to a diverse array of reaction pathways
Paper: PMC2754803
